COL6A2: pathway-derived functional interactions
Reactome functional interaction network. Organism: Homo sapiens.

- COL6A2 acts on [catalysis, same complex] FYN.
- COL6A2 is acted on by [catalysis, same complex, shared input] PTK2, PTK2B.
- COL6A2 is acted on by [catalysis] CRTAP, P3H1, PPIB.
- COL6A2 is acted on by [expression control] TFAP2A.
- COL6A2 is functionally linked, without direction, to [same complex, shared input] ACTB, ACTBL2, ACTG1, ACTN1, ACTN2, ACTN4, CAV1, COL6A1, COL6A3, DMBT1, FLNA, FLNB, ITGA1, ITGA10, ITGA11, ITGA2, ITGA2B, ITGA3, ITGA4, ITGA5, ITGA6, ITGA7, ITGA8, ITGA9, ITGAD, ITGAE, ITGAL, ITGAM, ITGAV, ITGAX, ITGB1, ITGB2, ITGB4, ITGB5, ITGB6, ITGB7, ITGB8, ITGBL1, NCAM1, PDGFA, PDGFB, SERPINH1, VCL.
- COL6A2 is functionally linked, without direction, to [same complex] COL6A5, COL6A6, FN1, LAMA1, LAMA2, LAMA3, LAMA4, LAMA5, LAMB1, LAMB2, LAMB3, LAMB4, LAMC1, LAMC2, LAMC3, NTN4.
- COL6A2 is functionally linked, without direction, to [shared input] LIMS1, PARVA, PARVB.